Curated chemical-gene interactions, Comparative Toxicogenomics Database
Organism: Homo sapiens

The compound results in increased activity of protein:
- OPRM1 (PMID 32734307)

Compound: isotonitazene (MeSH C000710769)
